Complex: bZIP transcription factor complex, ATF4-MAF
Organism: Homo sapiens
Complex Portal accession: CPX-6566
Also called: ATF4-MAF transcription factor complex
Assembly: Heterodimer

Transcription factor complex which binds to a specific DNA consensus sequence to regulate transcription. The DNA recognition sequence depends on the composition of the bZIP dimer with the complex either binding to the preferred region of one of the partners or to a novel bZIP cognate site. ATF4 acts both as a regulator of normal cellular processes and also coordinates the general retrograde response to stress, acting downstream of the integrated stress response signaling pathways to decrease global translation.

Properties: Dimerization is mediated by the basic leucine-zipper (bZIP) 60-80 amino acid domain, consisting of a highly conserved DNA binding basic region and a more diversified leucine zipper dimerization region. The latter domain adopts an alpha helical structure where leucine, or leucine-like, side chains line up on the same side of the helix and interact with the alpha helix of the leucine zipper of the other family member to enable dimer formation. DNA binding specificity appears to be linked to low-affinity binding sites which guide transcription factors to their cognate target sites.

Gene Ontology: nucleus (GO:0005634); regulation of transcription by RNA polymerase II (GO:0006357); RNA polymerase II transcription regulatory region sequence-specific DNA binding (GO:0000977); DNA-binding transcription factor activity, RNA polymerase II-specific (GO:0000981); RNA polymerase II transcription regulator complex (GO:0090575); integrated stress response signaling (GO:0140467)

Components:
MAF (Transcription factor Maf, UniProt O75444), 1 copy
ATF4 (Cyclic AMP-dependent transcription factor ATF-4, UniProt P18848), 1 copy

Evidence: physical interaction evidence used in manual assertion (ECO:0000353); intact:EBI-26588685
References: PMID 23661758, PMID 28186491, PMID 28566324